cAMP-activated global transcriptional regulator CRP (crp, b3357, UniProt P0ACJ8)

Organism: Escherichia coli K-12 MG1655
General function: transcription, DNA-templated
Specific function: A global transcription regulator. Complexes with cyclic AMP (cAMP) which allosterically activates DNA binding (to consensus sequence 5'-AAATGTGATCTAGATCACATTT-3') to directly regulate the transcription of about 300 genes in about 200 operons and indirectly regulate the expression of about half the genome. There are 3 classes of CRP promoters; class I promoters have a single CRP-binding site upstream of the RNA polymerase (RNAP)-binding site, whereas in class II promoters the single CRP- and RNAP-binding site overlap, CRP making multiple contacts with RNAP. Class III promoters require multiple activator molecules, including at least one CRP dimer. It can act as an activator, repressor, coactivator or corepressor. Induces a severe bend in DNA (about 87 degrees), bringing upstream promoter elements into contact with RNAP. Acts as a negative regulator of its own synthesis as well as for adenylate cyclase (cyaA), which generates cAMP. High levels of active CRP are detrimental to growth (PubMed:16260780). Plays a major role in carbon catabolite repression (CCR). CCR involves cAMP, adenylate cyclase (cyaA), CRP and the EIIA-Glc component of the PTS (crr). In the presence of glucose EIIA-Glc is dephosphorylated, and does not activate adenylate cyclase, leading to reduced cAMP and thus decreased CRP activity. Also plays a role in many other processes (see PubMed:22573269).

Gene Ontology:
Function: cAMP binding; carbon catabolite repression of transcription; DNA binding; intracellular; negative regulation of transcription, DNA-templated; positive regulation of transcription, DNA-templated; sequence-specific DNA binding transcription factor activity; transcription, DNA-templated